Olfr917 (MGI:MGI:3030751)
GO-CAM causal activity model. Organism: Mus musculus.

Annotated activities:
- Or8b52 acts causally upstream of or within sensory perception of smell [PMID 14611657]
- Or8b52 acts causally upstream of or within G protein-coupled receptor signaling pathway [PMID 14611657]
- Or8b52 has olfactory receptor activity [PMID 14611657]
Other statements:
- Or8b52 (located in membrane) [PMID 14611657]